actin related protein 2/3 complex, subunit 5
KEGG ortholog K05754
Symbol: ARPC5

## Pathways
- Autophagy - yeast (map04138)
- Endocytosis (map04144)
- IgSF CAM signaling (map04517)
- Cadherin signaling (map04519)
- Tight junction (map04530)
- Fc gamma R-mediated phagocytosis (map04666)
- Regulation of actin cytoskeleton (map04810)
- Bacterial invasion of epithelial cells (map05100)
- Pathogenic Escherichia coli infection (map05130)
- Shigellosis (map05131)
- Salmonella infection (map05132)
- Yersinia infection (map05135)

## Diseases
- Primary immunodeficiency disease (H01725)

## Functional classification
- KEGG Orthology (KO) > Brite Hierarchies > Protein families: genetic information processing > Membrane trafficking
- KEGG Orthology (KO) > Brite Hierarchies > Protein families: signaling and cellular processes > Cytoskeleton proteins
- Membrane trafficking > Others > Actin-binding proteins > Arp2/3 complex
- Cytoskeleton proteins > Eukaryotic cytoskeleton proteins > Actin filaments / Microfilaments > Actin-binding proteins > Arp2/3 complex

## Genes in model organisms
- Homo sapiens (human): ARPC5, ARPC5L
- Mus musculus (house mouse): Arpc5, Arpc5l
- Drosophila melanogaster (fruit fly): Arpc5
- Caenorhabditis elegans (nematode): C46H11.3, arx-7
- Saccharomyces cerevisiae (budding yeast): ARC15
- Arabidopsis thaliana (thale cress): CRK, AT5G65274
- Rattus norvegicus (rat): Arpc5l, Arpc5
- Danio rerio (zebrafish): arpc5a, arpc5la, arpc5b, arpc5lb
- Schizosaccharomyces pombe (fission yeast): arc5
- Oryza sativa japonica (Japanese rice): 4350726

## References
- Insall R et al. Dynamics of the Dictyostelium Arp2/3 complex in endocytosis, cytokinesis, and chemotaxis. Cell Motil Cytoskeleton 50:115-28 (2001) doi:10.1002/cm.10005
